Curated chemical-gene interactions, Comparative Toxicogenomics Database
Organism: Dugesia japonica

The compound results in decreased activity of protein:
- PON1 (PMID 36173421)

Compound: Edetic Acid (MeSH D004492)
